Automatic matches of the figure's words to Homo sapiens gene names (unchecked): PDK1, MDM2, PCNA, MTOR

Caption: Trop-2 Pathway in Prostate Cancer
Paper: Cell surface oncofetal antigens in prostate cancer: therapeutic potential and radioligand targeting. Emirhan Harbi, et al. EJNMMI Res. 2026;16(NA). PMC13103105, F1
Pathway figure: Cell surface oncofetal antigens in prostate cancer: therapeutic potential and radioligand targeting
